Reaction: 2,4-dichloro-3-oxoadipate:NAD+ oxidoreductase
KEGG reaction R09137

Equation:
2,3,5-Trichloromaleylacetate + 2 NADH + 2 H+ <=> 2,4-Dichloro-3-oxoadipate + 2 NAD+ + Hydrochloric acid

Compounds:
- NAD+ (C00003, C21H28N7O14P2)
- NADH (C00004, C21H29N7O14P2)
- H+ (C00080, H)
- Hydrochloric acid (C01327, HCl)
- 2,3,5-Trichloromaleylacetate (C18243, C6H3Cl3O5)
- 2,4-Dichloro-3-oxoadipate (C18244, C6H6Cl2O5)

Substrate-product pairs:
- NAD+ / NADH (RC00001)
- 2,3,5-Trichloromaleylacetate / 2,4-Dichloro-3-oxoadipate (RC02442)

Pathways:
- Chlorocyclohexane and chlorobenzene degradation (map00361)
- Microbial metabolism in diverse environments (map01120)

Enzymes:
- maleylacetate reductase (EC 1.3.1.32)

Orthologs:
- maleylacetate reductase (K00217)
